Nedocromil
Homo sapiens, Comparative Toxicogenomics Database, MeSH D017835

Interactions in context:
- Nedocromil inhibits the reaction [TAC1 protein results in increased secretion of Histamine] (PMID 1707400)

Effects on cell and tissue processes:
- Nedocromil inhibits the reaction [TAC1 protein results in increased histamine secretion mediated by immunoglobulin], in Lung (PMID 1707400)
- Nedocromil results in decreased histamine secretion mediated by immunoglobulin, in Cells, Cultured (PMID 9024994)
- Nedocromil results in decreased histamine secretion mediated by immunoglobulin, in Conjunctiva, Mast Cells, Cells, Cultured (PMID 9433371)
